# Chloropyramine (INN)
KEGG drug D07195

## Properties
Formula: C16H20ClN3
Exact mass: 289.1346
Mol weight: 289.80

## Efficacy
Antiallergic, H1 receptor antagonist

## Targets
HRH1

## Pathways of the targets
Calcium signaling pathway (hsa04020)
Neuroactive ligand-receptor interaction (hsa04080)

## Interactions
Drug interaction

## Class
Anti-allergic agent
DG01557  Histamine receptor antagonist
DG01482  Histamine receptor H1 antagonist

## Classification
Anatomical Therapeutic Chemical (ATC) classification > D DERMATOLOGICALS > D04 ANTIPRURITICS, INCL. ANTIHISTAMINES, ANESTHETICS, ETC. > D04A ANTIPRURITICS, INCL. ANTIHISTAMINES, ANESTHETICS, ETC. > D04AA Antihistamines for topical use > D04AA09 Chloropyramine
Anatomical Therapeutic Chemical (ATC) classification > R RESPIRATORY SYSTEM > R06 ANTIHISTAMINES FOR SYSTEMIC USE > R06A ANTIHISTAMINES FOR SYSTEMIC USE > R06AC Substituted ethylene diamines > R06AC03 Chloropyramine
Drug groups > Anti-allergic agent > DG01557  Histamine receptor antagonist > DG01482  Histamine receptor H1 antagonist > DG00384  Chloropyramine
Target-based classification of drugs > G Protein-coupled receptors > Rhodopsin family > Histamine > HRH1

## Comment
Phenbenzamine derivative
ATC code: D04AA09 R06AC03
Chemical structure group: DG00384

## Cross-references
CAS: 59-32-5
PubChem: 51091533
PDB-CCD: C4C[PDBj]
LigandBox: D07195
NIKKAJI: J4.599C
